Somfasepor (USAN/INN)
KEGG drug D05889
Also called: Grolene (TN)

## Properties
  Formula: C938H1465N257O278S6
  Exact mass: 20969.6724
  Mol weight: 20982.63
  Type: Peptide
  Sequence: Ser Leu Phe Ala Asn Ala Val Leu Arg Ala Gln His Leu His Gln Leu Ala Ala Asp Thr Tyr Lys Glu Phe Glu Arg Ala Tyr Ile Pro Glu Gly Gln Arg Tyr Ser Ile Gln Asn Ala Gln Ala Ala Phe Cys Phe Ser Glu Thr Ile Pro Ala Pro Thr Gly Lys Asp Glu Ala Gln Gln Arg Ser Asp Val Glu Leu Leu Arg Phe Ser Leu Leu Leu Ile Gln Ser Trp Leu Gly Pro Val Gln Phe Leu Ser Arg Val Phe Thr Asn Ser Leu Val Phe Gly Thr Ser Asp Arg Val Tyr Glu Lys Leu Lys Asp Leu Glu Glu Gly Ile Gln Ala Leu Met Arg Glu Leu Glu Asp Gly Ser Pro Arg Ala Gly Gln Ile Leu Lys Gln Thr Tyr Asp Lys Phe Asp Thr Asn Leu Arg Ser Asp Asp Ala Leu Leu Lys Asn Tyr Gly Leu Leu Ser Cys Phe Lys Lys Asp Leu His Lys Ala Glu Thr Tyr Leu Arg Val Met Lys Cys Arg Arg Phe Val Glu Ser Ser Cys Ala Phe (Disulfide bridge: 45-156, 173-181)

## Efficacy
  Growth stimulant (veterinary)

## Comment
  porcine growth hormone derivative

## Cross-references
  CAS: 129566-95-6
  PubChem: 47207550
